Pathway figure: Molecular process of DNA damage repair associated with PARP inhibitor sensitivity and resistance
Paper: PARP inhibitors in ovarian cancer: Sensitivity prediction and resistance mechanisms. Xuan Jiang, et al. J Cell Mol Med. 2019 Apr;23(4):2303-2313. PMC6433712, F2
Automatic matches of the figure's words to Homo sapiens gene names (unchecked): NOA1, RAD50, PARP1, PARP2, FANCM, MSH5, ATR, ATM, MLH1, BRCA1, BARD1, RAD51

Caption: The molecular process of DNA damage repair associated with PARP inhibitor sensitivity and resistance. 1) During the repair of DSBs by NHEJ, damage is recognized and bound by Ku70‐Ku80 heterodimers, DNA‐PKcs and Artemis are activated, and XRCC4 and DNA ligase‐IV are recruited to complete DNA end joining. NHEJ occurs throughout the cell cycle and directly ligates the ends of a DSB. The loss of the abovementioned crucial proteins in the NHEJ pathway might induce resistance to PARP inhibitors. 2) During the repair of DSBs by HR, DNA lesions are recognized by the MRE11‐NBS1‐RAD50 (MRN) complex, and DNA end resection is initiated. In a PALB2‐dependent fashion, BRCA2 is recruited, which loads RAD51 onto the DNA to mediate strand invasion on the homologous sister chromatid. HR occurs mainly in the S and G2 phases. The switch between HR and NHEJ depends on the activity of S phase CDKs, which phosphorylate CtIP in order to activate the MRN complex and stimulate DNA end resection, which is regulated by 53BP1, REV7 and RIF1. The abovementioned crucial proteins in the HR pathway might thus affect PARP inhibitor sensitivity. 3) In addition, the cell cycle checkpoint pathway and the FA‐BRCA1 pathway are involved in HR, and crucial proteins in these pathways are associated with PARP inhibitor sensitivity,
